Recent advances of SIRT1 and implications in chemotherapeutics resistance in cancer
Recent advances of SIRT1 and implications in chemotherapeutics resistance in cancer. Neelum Aziz Yousafzai, et al. Am J Cancer Res. 2021;11(11):5233-5248. PMC8640807, F2

SIRT1 pathway overview in chemoresistance cancer. SIRT1 is an NAD+-dependent histone deacetylase protein that modulates several pathways of chemoresistance cancer. Overexpression of SIRT1 promotes DNA damage repair, antiapoptotic effects, confer cell proliferation and increases the function of chemoresistance in cells via protein regulators such as activators or inhibitors of SIRT1 have been described. The downstream activity targets deacetylation such as cellular metabolism, senescence, DNA repair and modulates the tumor microenvironment through multiple cell signaling pathways.

Possible Homo sapiens genes, matched automatically to the figure's text: PARP1, E2F1, SIRT1, ABCC1, PGAM1
